Organism: Pseudomonas aeruginosa PAO1
Location: Cytoplasmic
General function: regulation of transcription, DNA-templated
Specific function: DNA binding, sequence-specific DNA binding transcription factor activity

Protein: probable transcriptional regulator (PA3381); also called phnF